Caption: Both HPV E6 and E7 interfere with p53 function. HPV E6-mediated degradation of p53 is well established. By an independent mechanism, the HPV E7 oncoprotein interferes with the p53-p21-DREAM pathway. Interference is caused by the abrogation of indirect p53-dependent transcriptional repression of many genes required for cell cycle progression. E7 sequesters hypo-phosphorylated p130 and p107 proteins, thereby preventing them from forming the DREAM transcriptional repressor complex. In general, DREAM can bind to four combinations of promoter elements: CHR sites, E2F sites, CDE/CHR or E2F/CLE tandem elements. For clarity only genes with CHR or E2F sites are depicted as examples. When p130/p107 pocket proteins are sequestered and not available for DREAM repressor formation, protein complexes on E2F or CHR sites change their composition from repressor to activator complexes. CHR elements then bind MMB-FOXM1 and E2F sites bind activating E2F1-3-DP complexes, respectively. In conclusion, sequestration of p130 and p107 by HPV E7 abrogates p53-dependent repression of cell cycle genes and thus impairs cell cycle checkpoint control by p53.
Paper: Human papilloma virus E7 oncoprotein abrogates the p53-p21-DREAM pathway. Martin Fischer, et al. Sci Rep. 2017;7:2603. PMC5453983, F3
Pathway figure: Both HPV E6 and E7 interfere with p53 function
